FMN1: pathway-derived functional interactions
Reactome functional interaction network. Organism: Homo sapiens.

- FMN1 is acted on by [activation] CDH1, CTNNA1, CTNNB1, CTNND1, JUP.